patchoulol biosynthesis

5 reactions in ModelSEED biochemistry, ordered through shared intermediates.

1. (2E,6E)-farnesyl-diphosphate diphosphate-lyase (patchoulol-forming) (rxn20955): H2O + Farnesyldiphosphate <=> PPi + Patchouli alcohol. EC 4.2.3.70
2. RXN-10601.c (rxn20956): Farnesyldiphosphate => PPi + beta-patchoulene
3. RXN-10602.c (rxn20957): Farnesyldiphosphate <=> PPi + gamma-patchoulene
4. RXN-10603.c (rxn20958): Farnesyldiphosphate <=> PPi + alpha-patchoulene
5. seychellene synthase (rxn42026): Farnesyldiphosphate <=> PPi + seychellene

Classes: Sesquiterpenoid Biosynthesis; Terpenoid Biosynthesis; Secondary Metabolite Biosynthesis